A KEGG ortholog group

Name of this ortholog: vitamin K-dependent protein Z
KEGG ortholog K24467
Symbol: PROZ

[Genes in model organisms]
  Homo sapiens (human): PROZ
  Rattus norvegicus (rat): Proz
